Pathway figure: Comparative genomics and physiological investigation supported safety, cold adaptation, efficient hydrolytic and plant growth-promoting potential of psychrotrophic Glutamicibacter arilaitensis LJH19, isolated from night-soil compost
Paper: Comparative genomics and physiological investigation supported safety, cold adaptation, efficient hydrolytic and plant growth-promoting potential of psychrotrophic Glutamicibacter arilaitensis LJH19, isolated from night-soil compost. Shruti Sinai Borker, et al. BMC Genomics. 2021;22:307. PMC8082909, F4

Caption: Schematic representation of the predicted genes encoding catabolic activities, transport and plant-growth promotion in G. arilaitensis LJH19. The selected key genes involved in the pathway indicated by blue arrows are: 1, amylase; 2, Oligo-1,6-glucosidase; 3, Beta-glucosidase; 4, Triacylglyceride lipase; 5, monoacylglycerol lipase; 6, Anthranilate synthase component I (TrpE); 7, Anthranilate phosphoribosyl transferase (TrpD); 7,Phosphoribosyl anthranilate isomerase (TrpF); 9, Indole-3-glycerol phosphate synthase (TrpC); 11, Isochorismate synthase (menF); 12, Isochorismatase; 13, Amidase; 14, Argininosuccinate lyase (argH); 15, Arginine decarboxylase (speC); 16, Agmatinase (speB); 17, Polyamine aminopropyl transferase (speE); 18, Ornithine decarboxylase (speC). Core metabolic enzymes indicated in the pathway by blue arrows are listed in supplementary Table . Red arrows indicate enzymes missing in the metabolic pathway. Multistep pathways are denoted with dotted lines
